Data on one enzyme class from the literature (BRENDA)
Reaction: geranylgeranyl diphosphate + 2 isopentenyl diphosphate = 2 diphosphate + all-trans-hexaprenyl diphosphate
Natural substrates and products in Saccharolobus solfataricus: geranylgeranyl diphosphate + 2 isopentenyl diphosphate -> 2 diphosphate + all-trans-hexaprenyl diphosphate [Hemmi 2002a]
Substrates and products in Saccharolobus solfataricus: farnesyl diphosphate + 3 isopentenyl diphosphate -> 3 diphosphate + all-trans-hexaprenyl diphosphate (the enzyme prefers geranylgeranyl diphosphate to farnesyl diphosphate as an allylic substrate and does not show activity for geranyl diphosphate and dimethylallyl diphosphate) [Hemmi 2002a]; geranylgeranyl diphosphate + 2 isopentenyl diphosphate -> 2 diphosphate + all-trans-hexaprenyl diphosphate (the enzyme prefers geranylgeranyl diphosphate to farnesyl diphosphate as an allylic substrate and does not show activity for geranyl diphosphate and dimethylallyl diphosphate. The main product is hexaprenyl diphosphate (C30) when the concentrations of isopentenyl diphosphate and geranylgeranyl diphosphate are the same. A 10-fold increase in the concentration of isopentenyl diphosphate results in the increased chain length of the products: a significant amount of heptaprenyl diphosphate (C35) is produced, although hexaprenyl diphosphate remains the main product) [Hemmi 2002a]; farnesyl diphosphate + 3 isopentenyl diphosphate -> 3 diphosphate + all-trans-hexaprenyl diphosphate [Hemmi 2002b]; geranyl diphosphate + 4 isopentenyl diphosphate -> 4 diphosphate + all-trans-hexaprenyl diphosphate [Hemmi 2002b]
Metals and ions in Saccharolobus solfataricus: Mg2+ (the enzyme does not show activity without a divalent cation and prefers Mg2+ to other cations such as Mn2+ and Ca2+. At concentrations ranging from 2.5 to 50 mM, the effect of Mg2+ does not change greatly) [Hemmi 2002a]
Activators (+) in Saccharolobus solfataricus: Triton X-100 (approximately increases the activity of the enzyme 2fold and retains the effect at a similar level through various concentrations from 0.01 to 1%) [Hemmi 2002a]
Variants in Saccharolobus solfataricus: D81C (crystal structure of mutant enzyme) [Sun 2005]; W136E (crystal structure of mutant enzyme) [Sun 2005]; introduction of mutations mimicking the chain-length determination region of short-chain enzymes into Sulfolobus solfataricus hexaprenyldiphosphate synthase and characterization of the mutated enzymes. To mimic short-chain enzymes without geranylgeranyl diphosphate synthase type III, the typical amino acid residues observed in the region of enzymes of each group are introduced into Sulfolobus solfataricus hexaprenyldiphosphate synthase. Several successive amino acids before the first aspartate rich motif of Sulfolobus solfataricus hexaprenyldiphosphate synthase are replaced with those of geranylgeranyl diphosphate synthase from Saccharomyces cerevisiae to construct a mutant mimicking geranylgeranyl diphosphate synthase type III. To facilitate purification, (His)6-tag is introduced at the N-terminal of each enzyme. Introduction of the tag does not significantly affect the activity and product specificity of wild-type Sulfolobus solfataricus hexaprenyldiphosphate synthase. The mutant HPS-F1, HPS-GG1, and HPS-GG3, mimicking the chain-length determination regions of eukaryotic farnesyl diphosphate synthases, archaeal geranylgeranyl diphosphate synthases, and eukaryotic geranylgeranyl diphosphate synthases, respectively, sustain high activity comparable to that of the wild type enzyme, except for the facts that HPS-F1 shows reduced activity when (all-trans)-geranylgeranyl diphosphate is used as the allylic substrate (5.5% of the activity of wild-type HPS) and that the activity of HPS-GG3 toward geranyl diphosphate is relatively low (16% of that of wild type hexaprenyldiphosphate synthase). HPS-GG2, possessing the insertion sequence to mimic the chain-length determination region of geranylgeranyl diphosphate synthase type II, significantly decreases enzyme activity toward each allylic substrate (0.8%, 8.3%, and 45% of the activities of wild-type HPS for geranyl diphosphate, farnesyl diphosphate, and (all-trans)-geranylgeranyl diphosphate, respectively). HPS-F2 mimicking the chain-length determination region of farnesyl diphosphate synthase type II, which has both the insertion and the additional mutation before first aspartate rich motif, shows no activity, although the same amounts of enzymes are used. The inactivation of HPS-F2 is considered to arise from either the difference of its insertion sequence from that of HPS-GG2 or the introduction of bulky amino acid before first aspartate rich motif. When geranyldiphosphate and farnesyl diphosphate are used as the allylic substrate, the main product of HPS-F1 is geranylgeranyl diphosphate. A slight amount of C25 product is produced when (all-trans)-geranylgeranyl diphosphate is the substrate. These results and the low reactivity of HPS-F1 with (all-trans)-geranylgeranyl diphosphate indicate that the product specificity of the mutant has been changed into that of geranylgeranyl diphosphate synthase. The conversion of Sulfolobus solfataricus hexaprenyldiphosphate synthase into geranylgeranyl diphosphate synthase, not into farnesyl diphosphate synthase, by the mutation mimicking the chain-length determination region of farnesyl diphosphate synthase type I might reflect the structural difference between hexaprenyldiphosphate synthase and type I farnesyl diphosphate synthases existing at positions other than the mutated sites. HPS-GG1 maily produces hexaprenyldiphosphate, just as wild-type hexaprenyl diphosphate synthase does. It also yields small amounts of C35 product and, when geranyl diphosphate is used as the substrate, the C40 product. Either the conformation of the chain-length determination region or the orientation of the carbon-chain of products in the cavity of the enzyme is considerably different between the archaeal geranylgeranyl diphosphate synthase and hexaprenyl diphosphate synthase [Hemmi 2002b]
Subunits in Saccharolobus solfataricus: x * 32000, SDS-PAGE [Hemmi 2002a]; x * 32274, calculated from sequence [Hemmi 2002a]; homodimer [Sun 2005]
Molecular weight in Saccharolobus solfataricus: 32000 Da (x * 32000, SDS-PAGE) [Hemmi 2002a]; 32274 Da (x * 32274, calculated from sequence) [Hemmi 2002a]
pH optimum in Saccharolobus solfataricus: 6 [Hemmi 2002a]
Crystal structure in Saccharolobus solfataricus: D81C and W136E mutant crystals are grown at room temperature by the hanging drop vapor diffusion method from a reservoir solution containing 10% (w/v) polyethyleneglycol 8000, 2.4 M lithium chloride, and 100 mM Tris (pH 8.0). Crystal structure of the homodimeric C30-HexPPs resembles those of other trans-prenyltransferases, including farnesyl pyrophosphate synthase (FPPs) and octaprenyl pyrophosphate synthase [Sun 2005]
Cloning in Saccharolobus solfataricus: expression in Escherichia coli [Hemmi 2002a]; expression in Escherichia coli BL21(DE3) [Hemmi 2002b]
Purification in Saccharolobus solfataricus: recombinant enzyme [Hemmi 2002a, Hemmi 2002b]
Natural substrates and products in Saccharolobus solfataricus P2: geranylgeranyl diphosphate + 2 isopentenyl diphosphate -> 2 diphosphate + all-trans-hexaprenyl diphosphate [Hemmi 2002a]
Substrates and products in Saccharolobus solfataricus P2: farnesyl diphosphate + 3 isopentenyl diphosphate -> 3 diphosphate + all-trans-hexaprenyl diphosphate (the enzyme prefers geranylgeranyl diphosphate to farnesyl diphosphate as an allylic substrate and does not show activity for geranyl diphosphate and dimethylallyl diphosphate) [Hemmi 2002a]; geranylgeranyl diphosphate + 2 isopentenyl diphosphate -> 2 diphosphate + all-trans-hexaprenyl diphosphate (the enzyme prefers geranylgeranyl diphosphate to farnesyl diphosphate as an allylic substrate and does not show activity for geranyl diphosphate and dimethylallyl diphosphate. The main product is hexaprenyl diphosphate (C30) when the concentrations of isopentenyl diphosphate and geranylgeranyl diphosphate are the same. A 10-fold increase in the concentration of isopentenyl diphosphate results in the increased chain length of the products: a significant amount of heptaprenyl diphosphate (C35) is produced, although hexaprenyl diphosphate remains the main product) [Hemmi 2002a]

Enzyme: EC 2.5.1.82: hexaprenyl diphosphate synthase [geranylgeranyl-diphosphate specific].
Class: Transferases > Transferring alkyl or aryl groups, other than methyl groups > Transferring alkyl or aryl groups, other than methyl groups (only sub-subclass identified to date)
Synonyms: (all-E) hexaprenyl diphosphate synthase, (all-trans) hexaprenyl diphosphate synthase, hexaprenyl pyrophosphate synthase, HexPPs, HexPS
BRENDA pathways: isoprenoid biosynthesis
KEGG pathways: Biosynthesis of secondary metabolites; Terpenoid backbone biosynthesis
MetaCyc pathways: hexaprenyl diphosphate biosynthesis
Protein in Saccharolobus solfataricus: gdS-2 (Q97W92) [Hemmi 2002a, Sun 2005]; studied in [Hemmi 2002b]
Names used in Saccharolobus solfataricus: (all-E) hexaprenyl diphosphate synthase [Hemmi 2002a]; (all-trans) hexaprenyl diphosphate synthase [Hemmi 2002a]; HexPS [Hemmi 2002a]; hexaprenyl pyrophosphate synthase [Sun 2005]; HexPPs [Sun 2005]
Protein in Saccharolobus solfataricus P2: gdS-2 (Q97W92) [Hemmi 2002a, Sun 2005]

References:
[Hemmi 2002a] Hemmi, H.; Ikejiri, S.; Yamashita, S.; Nishino, T. Novel medium-chain prenyl diphosphate synthase from the thermoacidophilic archaeon Sulfolobus solfataricus (2002), J. Bacteriol., 184, 615-620.
[Sun 2005] Sun, H.Y.; Ko, T.P.; Kuo, C.J.; Guo, R.T.; Chou, C.C.; Liang, P.H.; Wang, A.H. Homodimeric hexaprenyl pyrophosphate synthase from the thermoacidophilic crenarchaeon Sulfolobus solfataricus displays asymmetric subunit structures (2005), J. Bacteriol., 187, 8137-8148.
[Hemmi 2002b] Hemmi, H.; Noike, M.; Nakayama, T.; Nishino, T. Change of product specificity of hexaprenyl diphosphate synthase from Sulfolobus solfataricus by introducing mimetic mutations (2002), Biochem. Biophys. Res. Commun., 297, 10961-101.